NKAPD1 (chromosome 11 open reading frame 57)
Signalling relations curated in SPIKE. Organism: Homo sapiens.

- Upstream: ATM regulates (effect not stated) NKAPD1 by phosphorylation [Matsuoka 2007, PMID 17525332]